A KEGG ortholog group

## Pathways
* Calcium signaling pathway (map04020)
* Phospholipase D signaling pathway (map04072)
* Neuroactive ligand-receptor interaction (map04080)
* Hormone signaling (map04081)
* Vascular smooth muscle contraction (map04270)
* map04900 (map04900)

## Functional classification
* KEGG Orthology (KO) > Brite Hierarchies > Protein families: signaling and cellular processes > G protein-coupled receptors
* G protein-coupled receptors > Rhodopsin family > Peptide > Vasopressin

This ortholog is arginine vasopressin receptor 1B.
KEGG ortholog K04227
Symbol: AVPR1B

## Genes in model organisms
* Homo sapiens (human): AVPR1B
* Mus musculus (house mouse): Avpr1b
* Rattus norvegicus (rat): Avpr1b

## Cross-references
* GO: 0005000
* TC: 9.A.14.10.2

## References
* Sugimoto T et al. Molecular cloning and functional expression of a cDNA encoding the human V1b vasopressin receptor. J Biol Chem 269:27088-92 (1994) PMID:7929452
